sucrose degradation II (sucrose synthase)

Organisms with evidence: Arabidopsis thaliana col, Glycine max, Oryza sativa, Pisum sativum
Source: MetaCyc

Reactions in order:
1. sucrose + UDP + H+ <=> UDP-α-D-glucose + β-D-fructofuranose (EC 2.4.1.13; SUCROSE-SYNTHASE-RXN)
   enzyme: sucrose synthase, gene not recorded
   enzyme: sucrose synthase [Arabidopsis thaliana], encoded by SUS3 (At4g02280), SUS1 (At5g20830), SUS4 (At3g43190), SUS6 (At1g73370), SUS5 (At5g37180)
   enzyme: sucrose synthase [Glycine max], encoded by SS (P13708); inhibited by α-D-glucopyranose, UDP-α-D-glucose, D-fructose, UDP
   enzyme: sucrose synthase, gene not recorded; inhibited by Cu2+, Ni2+, Fe2+, diethylpyrocarbonate, Zn2+
   enzyme: sucrose synthase [Arabidopsis thaliana], encoded by SUS2; located in cytosol, plastid
2. UDP-α-D-glucose + diphosphate <=> α-D-glucopyranose 1-phosphate + UTP + H+ (EC 2.7.7.64, 2.7.7.9; GLUC1PURIDYLTRANS-RXN)
   enzyme: UDP-glucose pyrophosphorylase [Mus musculus], encoded by Ugp2 (Q91ZJ5)
   enzyme: UTP—glucose-1-phosphate uridylyltransferase [Escherichia coli], encoded by galU (b1236); cofactors: Mg2+; located in cytosol
   enzyme: UDP-glucose pyrophosphorylase, gene not recorded
   enzyme: UTP-glucose-1-phosphate uridylyltransferase [Bacillus subtilis], encoded by gtaB (BSU35670)
   enzyme: UTP:glucose-1-phosphate uridylyltransferase [Arabidopsis thaliana], encoded by AT5G52560 (At5g52560)
   enzyme: UDP-D-glucose pyrophosphorylase [Pisum sativum], encoded by USP (Q5W915); activated by Mg2+, Mn2+; inhibited by diphosphate
   enzyme: UTP--glucose-1-phosphate uridylyltransferase [Staphylococcus aureus], encoded by gtaB (SAOUHSC_02801)
   enzyme: UDP-glucose pyrophosphorylase [Leishmania major], encoded by USP (D3G6S4)
   enzyme: UDP-glucose pyrophosphorylase [Mycoplasma pneumoniae], encoded by galU (MPN_667)
   enzyme: UDP-glucose pyrophosphorylase [Arabidopsis thaliana], encoded by UGP (At3g03250)
   enzyme: UDP-glucose pyrophosphorylase [Homo sapiens], encoded by UGP2 (Q16851)
   enzyme: UTP--glucose-1-phosphate uridylyltransferase [Haloferax volcanii], encoded by aglF (HVO_1527)
   enzyme: glucose-1-phosphate uridylyltransferase [Arabidopsis thaliana], encoded by AT2G35020.1 (At2g35020)
   enzyme: UDP-glucose pyrophosphorylase [Saccharomyces cerevisiae], encoded by UGP1 (YKL035W); cofactors: Mg2+; inhibited by CDTA
   enzyme: UDP-galactose/glucose pyrophosphorylase [Cucumis melo], encoded by UGGPase (Q0GZS3)
3. α-D-glucopyranose 1-phosphate <=> D-glucopyranose 6-phosphate (EC 5.4.2.2; PHOSPHOGLUCMUT-RXN)
   enzyme: phosphoglucomutase [Saccharomyces cerevisiae], encoded by PGM2 (YMR105C); inhibited by Li+
   enzyme: phosphoglucomutase [Homo sapiens], encoded by PGM2 (MSTP006)
   enzyme: phosphoglucomutase [Arabidopsis thaliana], encoded by PGM (At5g51820)
   enzyme: phosphoglucomutase [Saccharomyces cerevisiae], encoded by PGM1 (YKL127W)
   enzyme: α-phosphoglucomutase [Bacillus subtilis], encoded by pgcA (BSU09310)
   enzyme: phosphoglucomutase [Pseudomonas aeruginosa], encoded by algC (PA5322); cofactors: Mg2+
   enzyme: α-phosphoglucomutase, gene not recorded (protein StpPGM)
   enzyme: phosphoglucomutase [Homo sapiens], encoded by PGM2 (MSTP006); activated by Mg2+ (allosteric)
   enzyme: phosphoglucomutase [Escherichia coli], encoded by pgm (b0688); cofactors: Mg2+; activated by α-glucose 1,6-bisphosphate, L-cysteine; inhibited by acetyl-CoA (noncompetitive), GTP (noncompetitive), Be2+, p-chloromercuribenzoate, α-glucose 1,6-bisphosphate (competitive), Mn2+, Fe2+, dTDP (noncompetitive), α-D-glucopyranose 1-phosphate (competitive), Cu+, coenzyme A (noncompetitive), Al3+; located in cytosol
   enzyme: phosphoglucomutase [Mycobacterium tuberculosis], encoded by pgmA (I6Y2G3); inhibited by β-D-fructose 2,6-bisphosphate (competitive); located in cytosol
   enzyme: phosphoglucomutase [Homo sapiens], encoded by PGM1 (P36871); cofactors: Mg2+; located in cytoplasm
   enzyme: phosphoglucomutase [Bifidobacterium longum], encoded by pgmA
   enzyme: phosphoglucomutase [Lactococcus lactis], encoded by pgmA
   enzyme: phosphoglucomutase [Solanum tuberosum], encoded by pgm II
   enzyme: phosphoglucomutase [Yersinia enterocolitica (type O:8)], encoded by pgm (A1JQP9)
4. α-D-glucose 6-phosphate <=> β-D-fructofuranose 6-phosphate (EC 5.3.1.9; PGLUCISOM-RXN)
   enzyme: phosphoglucose isomerase [Arabidopsis thaliana], encoded by PGI1 (At4g24620); located in plastid
   enzyme: glucose-6-phosphate isomerase [Escherichia coli], encoded by pgi (b4025); inhibited by phosphoenolpyruvate (competitive), D-gluconate 6-phosphate; located in cytosol
   enzyme: phosphohexose isomerase, gene not recorded; inhibited by Hg2+, Ni2+, Sr2+, Zn2+, Cd2+, D-gluconate 6-phosphate (competitive), D-ribulose 5-phosphate (competitive), D-ribose 5-phosphate (competitive)
   enzyme: glucose-6-phosphate isomerase [Saccharomyces cerevisiae], encoded by PGI1 (YBR196C)
   enzyme: glucose-6-phosphate isomerase, gene not recorded (protein cytosolic glucose-6-phosphate isomerase)
   enzyme: glucose-6-phosphate isomerase [Spinacia oleracea], encoded by GPIS; located in cytoplasm
   enzyme: glucose-6-phosphate isomerase [Bifidobacterium bifidum], encoded by pgi
   enzyme: glucose-6-phosphate isomerase [Sulfolobus tokodaii], encoded by ST0242 (STK_02420)
   enzyme: glucose-6-phosphate isomerase [Lactobacillus fermentum], encoded by fruI (Q83XM3)
   enzyme: glucose-6-phosphate isomerase [Lactococcus lactis], encoded by pgi (LL2168)
   enzyme: glucose-6-phosphate isomerase [Homo sapiens], encoded by GPI (P06744)
   enzyme: glucose-6-phosphate isomerase [Mycoplasma pneumoniae], encoded by pgi (MPN_250); located in cytosol
   enzyme: glucose-6-phosphate isomerase [Giardia intestinalis], encoded by GL50803_9115 (E2RTY6)
   enzyme: glucose-6-phosphate isomerase [Pyrococcus furiosus], encoded by pgiA (PF0196)
   enzyme: glucose-6-phosphate isomerase [Thermotoga maritima], encoded by pgi (TM_1385)
   enzyme: glucose-6-phosphate isomerase [Mycobacterium tuberculosis], encoded by pgi (Rv0946c); located in inner membrane (sensu Actinobacteria), cytosol
5. β-D-fructofuranose + ATP => H+ + β-D-fructofuranose 6-phosphate + ADP (EC 2.7.1.4; FRUCTOKINASE-RXN)
   enzyme: fructokinase [Clostridium beijerinckii], encoded by scrK (Q9ZHJ6)
   enzyme: fructokinase [Arabidopsis thaliana], encoded by HXK1 (At4g29130)
   enzyme: fructokinase [Escherichia coli], encoded by mak (b0394); cofactors: Mg2+; inhibited by D-mannosamine (competitive); located in cytosol
   enzyme: fructokinase, gene not recorded; inhibited by β-D-fructofuranose 6-phosphate (noncompetitive), D-fructose, ADP
   enzyme: fructokinase, gene not recorded (protein fructokinase-Ia); cofactors: K+; inhibited by D-fructose
   enzyme: fructokinase, gene not recorded
   enzyme: fructokinase [Lactococcus lactis], encoded by Q09124; cofactors: Mg2+
   enzyme: fructokinase, gene not recorded; inhibited by D-fructose, β-D-fructofuranose 6-phosphate (noncompetitive)
   enzyme: fructokinase [Lactobacillus fermentum], encoded by fruK (Q8KMQ5)
   enzyme: fructokinase, gene not recorded (protein fructose kinase); inhibited by β-D-fructofuranose 6-phosphate (noncompetitive), D-fructose
   enzyme: fructokinase [Klebsiella pneumoniae], encoded by scrK (P26420); located in cytosol
   enzyme: ATP:D-fructose 6-phosphotransferase [Nicotiana tabacum], encoded by Hxk2 (Q6Q8A5); located in chloroplast stroma
   enzyme: fructokinase [Bifidobacterium longum], encoded by frk
   follows step 1

Genes (41): SUS3, SUS1, SUS4, SS, SUS6, SUS5, SUS2, Ugp2, galU, gtaB, AT5G52560, USP, UGP, UGP2, aglF, AT2G35020.1, UGP1, UGGPase, PGM2, PGM, PGM1, pgcA, algC, pgm, pgmA, pgm II, PGI1, pgi, GPIS, ST0242, fruI, GPI, GL50803_9115, pgiA, scrK, HXK1, mak, Q09124, fruK, Hxk2, frk

Identifier: PWY-3801
Pathway class: Sucrose Degradation
Part of: superpathway of anaerobic sucrose degradation
Linked pathways: β-D-fructofuranose 6-phosphate -> glycolysis II (from fructose 6-phosphate)
Expected taxonomic range: Cyanobacteriota; Viridiplantae
Key reactions: sucrose synthase
References: PMID 10525291

Summary:
In plants, sucrose is cleaved by either EC 3.2.1.26, β-fructofuranosidase (invertase) or EC 2.4.1.13, sucrose synthase.

Invertase activity is found in the cytoplasm, vacuole, and apoplast (see sucrose degradation III (sucrose invertase)), whereas sucrose cleavage by sucrose synthase is only found in the cytoplasm [Dey97a].

Sucrose synthase is a homotetrameric enzyme that catalyzes the reversible UDP-dependent cleavage of sucrose into UDP-glucose and fructose. Hexoses derived from sucrose degradation are used in a variety of important metabolic pathways including glycolysis, starch biosynthesis and the synthesis of cellulose and callose [PMID 10525291].
